MNXR205508: reaction in the MetaNetX namespace

Reaction: (2E,11Z)-octadecadienoyl-CoA + H2O2 = (11E)-octadecenoyl-CoA + O2
Mass and charge balanced.
Compounds:
- (2E,11Z)-octadecadienoyl-CoA (MNXM1101925; chebi:76558), C39H62N7O17P3S, charge -4, SMILES CCCCCC/C=C\CCCCCCC/C=C/C(=O)SCCNC(=O)CCNC(=O)[C@H](O)C(C)(C)COP(=O)([O-])OP(=O)([O-])OC[C@H]1O[C@@H](N2C=NC3=C2N=CN=C3N)[C@H](O)[C@@H]1OP(=O)([O-])[O-]
- H2O2 (MNXM732620; chebi:16240), H2O2, charge 0, SMILES [H]OO[H]
- (11E)-octadecenoyl-CoA (MNXM145645; chebi:74296), C39H64N7O17P3S, charge -4, SMILES CCCCCC/C=C/CCCCCCCCCC(=O)SCCNC(=O)CCNC(=O)[C@H](O)C(C)(C)COP(=O)([O-])OP(=O)([O-])OC[C@H]1O[C@@H](N2C=NC3=C2N=CN=C3N)[C@H](O)[C@@H]1OP(=O)([O-])[O-]
- O2 (MNXM735438; chebi:15379), O2, charge 0, SMILES O=O

The same reaction in each source database:
- VMH HMR_3360: O2 + vaccenyl coenzyme A => Hydrogen peroxide + Trans,Cis-Octadeca-2,11-Dienoyl Coenzyme A
